EC 2.5.1.27: adenylate dimethylallyltransferase (BRENDA) (part 2 of 2)
Reaction: dimethylallyl diphosphate + AMP = diphosphate + N6-(dimethylallyl)adenosine 5'-phosphate

Post-translational modification:
- alkylation (farnesylation); Arabidopsis thaliana [Galichet 2008]

Variants:
- ectopic expression of isoform IPT2 in calli and in planta of Arabidopsis thaliana creates phenotypes consistent with cytokinin overproduction; Zea mays [Brugiere 2008]
- generation of SAG12-IPT transgenic cassava, analysis of the level of leaf retention and altered cytokinin metabolism of transgenic plants via the autoregulatory senescence inhibition system, phenotypes overview; Manihot esculenta [Zhang 2010]
- regulated expression of IPT in peanut significantly improves drought tolerance in both laboratory and field conditions, transgenic peanut plants produce significantly higher yields than wild-type control plants in the field, phenotypes, overview; Arachis hypogaea [Qin 2011]
- transgenic expression in Nicotiana tabacum increases cytokinin levels and promotes cell division in the mebryo in transgenic seeds. Number of plerome cell layers and the cell number of cotyledons and pleromes are significantly increased from 16 days after flowering, the embryo diameter of transgenic tobacco is enlarged. The soluble protein content of the transgenic mature seeds is increased by 9.8-22.2% and the dry weight of transgenic tobacco seeds is increased by 8.8-21.8% compared with that of controls; Agrobacterium tumefaciens [Ma 2008]
- D173G (decrease in activity with substrate 1-hydroxy-2-methyl-2-(E)-butenyl 4-diphosphate. Specificity ratio for substrate dimethylallyl diphosphate over 1-hydroxy-2-methyl-2-(E)-butenyl 4-diphosphate is 208 compared with 2.3 for wild-type); Agrobacterium tumefaciens [Sugawara 2008]
- D49A (almost complete loss of activity compared to the wild type enzyme); Morus alba [Abe 2007]
- E210N (slight decrease in activity with substrate 1-hydroxy-2-methyl-2-(E)-butenyl 4-diphosphate. Specificity ratio for substrate dimethylallyl diphosphate over 1-hydroxy-2-methyl-2-(E)-butenyl 4-diphosphate is 15 compared with 2.3 for wild-type); Agrobacterium tumefaciens [Sugawara 2008]
- E213Q (slight decrease in activity with substrate 1-hydroxy-2-methyl-2-(E)-butenyl 4-diphosphate. Specificity ratio for substrate dimethylallyl diphosphate over 1-hydroxy-2-methyl-2-(E)-butenyl 4-diphosphate is 5.1 compared with 2.3 for wild-type); Agrobacterium tumefaciens [Sugawara 2008]
- F120A (almost complete loss of activity compared to the wild type enzyme); Morus alba [Abe 2007]
- F157A (almost complete loss of activity compared to the wild type enzyme); Morus alba [Abe 2007]
- F93A (almost complete loss of activity compared to the wild type enzyme); Morus alba [Abe 2007]
- H214L (decrease in activity with substrate 1-hydroxy-2-methyl-2-(E)-butenyl 4-diphosphate. Specificity ratio for substrate dimethylallyl diphosphate over 1-hydroxy-2-methyl-2-(E)-butenyl 4-diphosphate is 1163 compared with 2.3 for wild-type); Agrobacterium tumefaciens [Sugawara 2008]
- Q255A (almost complete loss of activity compared to the wild type enzyme); Morus alba [Abe 2007]
- W159A (almost complete loss of activity compared to the wild type enzyme); Morus alba [Abe 2007]
- Y153A (almost complete loss of activity compared to the wild type enzyme); Morus alba [Abe 2007]
- Y170A (retains 84% activity compared to the wild type enzyme); Morus alba [Abe 2007]
- Y211T (slight decrease in activity with substrate 1-hydroxy-2-methyl-2-(E)-butenyl 4-diphosphate. Specificity ratio for substrate dimethylallyl diphosphate over 1-hydroxy-2-methyl-2-(E)-butenyl 4-diphosphate is 9 compared with 2.3 for wild-type); Agrobacterium tumefaciens [Sugawara 2008]
- Y217A (almost complete loss of activity compared to the wild type enzyme); Morus alba [Abe 2007]
- Y54A (almost complete loss of activity compared to the wild type enzyme); Morus alba [Abe 2007]

Subunits:
- x * 27900, SDS-PAGE; Nostoc sp. [Frebortova 2015]
- x * 27900, recombinant enzyme, SDS-PAGE, x * 28300, about, sequence calculation; Nostoc sp. [Frebortova 2015]
- x * 28300, calculated from amino acid sequence; Nostoc sp. [Frebortova 2015]
- x * 37000, SDS-PAGE; Humulus lupulus [Sakano 2004]
- x * 40000, recombinant His6-tagged BoAIPT1, SDS-PAGE; Bambusa oldhamii [Yeh 2011]

Molecular weight:
- 27900 Da; Nostoc sp. [Frebortova 2015]
- 28300 Da; Nostoc sp. [Frebortova 2015]
- 35810 Da (calculated from sequence of cDNA); Morus alba [Abe 2007]
- 37000 Da (x * 37000, SDS-PAGE); Humulus lupulus [Sakano 2004]
- 40000 Da (x * 40000, recombinant His6-tagged BoAIPT1, SDS-PAGE); Bambusa oldhamii [Yeh 2011]

pH optimum:
- 5-7 (assay at); Humulus lupulus [Chu 2010b]
- 6-7; Morus alba [Abe 2007]
- 6-9 (either in Tris-HCl or potassium-phosphate buffer); Humulus lupulus [Sakano 2004]
- 7.5; Nostoc sp. [Frebortova 2015]
- 7.5 (assay at); Bambusa oldhamii [Yeh 2011]
- 8; Agrobacterium tumefaciens, Arabidopsis thaliana [Blackwell 1993, Takei 2001a]

Temperature optimum:
- 25 °C (assay at); Humulus lupulus, Nostoc sp. [Chu 2010b, Frebortova 2015]
- 30 °C; Agrobacterium tumefaciens [Blackwell 1993]
- 30 °C (assay at); Bambusa oldhamii [Yeh 2011]
- 37 °C (assay at); Nicotiana tabacum [Chen 1979]

Thermal stability:
- low thermal stability; Agrobacterium tumefaciens [Blackwell 1993]

Storage:
- -70°C, about 90% loss of activity after 3 weeks; Nicotiana tabacum [Chen 1979]

Crystal structure:
- isoform Tzs in complex with AMP and dimethylallyl S-thiodiphosphate. The carbon-nitrogen-based prenylation proceeds by the SN2-reaction mechanism; Agrobacterium tumefaciens [Sugawara 2008]
- The crystal structure of the AIPT-ATP complex from Humulus lupulus is similar to the previous structures of Agrobacterium AIPT and yeast tRNA-IPT. The enzyme is structurally homologous to the NTP-binding kinase family of proteins but forms a solvent-accessible channel that binds to the donor substrate dimethylallyl diphosphate, which is directed toward the acceptor substrate ATP/ADP.; Humulus lupulus [Chu 2010a]

Cloning:
- cDNA encoding BoAIPT1, DNA and amino acid sequence determination and analysis, sequence comparison, functional expression of N-terminally His6-tagged BoAIPT1 in Escherichia coli strain BL21 (DE3), optimum protein expression is obtained by incubating the IPTG-induced culture at 18°C for 18 hr, transgenic expression in bamboo plants, real-time PCR expression analysis; Bambusa oldhamii [Yeh 2011]
- cloned and expressed in Arabidopsis thaliana under an inducible promoter; Populus x canadensis [Jaworek 2019]
- cloning from leaves, expression of IPT in transgenic peanut plants by transfection using Agrobacterium tumefaciens; Arachis hypogaea [Qin 2011]
- construct consisting of the 35S promoter fused to the first intron of the maize alcohol dehydrogenase gene, fused to the isoform IPT2 coding sequence and a terminator. Ectopic expression in Arabidopsis thaliana; Zea mays [Brugiere 2008]
- expressed as fusions protein in Escherichia coi and Saccharomyces cerevisiae strains CTY716 and SYY705; Arabidopsis thaliana [Galichet 2008]
- expressed in Arabidopsis thaliana; Agrobacterium tumefaciens [Zhang 2006]
- expressed in Arabidopsis thaliana (root, leaf and flower); Agrobacterium tumefaciens [He 2005]
- expressed in Escherichia coli; Morus alba, Oryza sativa [Abe 2007, Sakamoto 2006]
- expressed in Escherichia coli Top10 cells; Nostoc sp. [Frebortova 2015]
- expression in Escherichia coli; Arabidopsis thaliana, Humulus lupulus [Takei 2003, Sakano 2004]
- fusion with a seeds-pecific lectin promoter from Glycine max and expression in Nicotiana tabacum; Agrobacterium tumefaciens [Ma 2008]
- gene ipt, expression in transgenic Oryza sativa plants via Agrobacterium tumefaciens strain LBA4404 transfection using the glutenin HMW promoter; Oryza sativa [Wagiran 2010]
- gene NoIPT1, DNA and amino acid sequence determination and analysis, phylogenetic analysis, functional recombinant expression of His-tagged enzyme in Escherichia coli strain BL21 (DE3) STAR; Nostoc sp. [Frebortova 2015]
- gene SAG12, overexpression in transgenic cassava plants, transgene integration patterns in SAG12-IPT transgenic lines, overview; Manihot esculenta [Zhang 2010]
- overexpressed as a N-terminal hexahistidine tag protein in Escherichia coli BL21 (DE3); Humulus lupulus [Chu 2010a]

Purification:
- Ni-chelate affinity column chromatography; Morus alba [Abe 2007]
- Ni-NTA column chromatography; Nostoc sp. [Frebortova 2015]
- partial; Nicotiana tabacum [Chen 1979, Hommes 1985]
- recombinant enzyme; Agrobacterium tumefaciens [Blackwell 1993]
- recombinant His-tagged enzyme from Escherichia coli strain BL21 (DE3) STAR by anion exchange and nickel affinity chromatography to apparent homogeneity; Nostoc sp. [Frebortova 2015]
- recombinant His6-tagged BoAIPT1 from Escherichia coli strain BL21 (DE3) by nickel affinity chromatography and ultrafiltration; Bambusa oldhamii [Yeh 2011]

Application:
- synthesis (method for enzymatic preparation of isopentenyladenine-type and trans-zeatin-type cytokinins with radioisotope-labeling. The method is based on EC 2.5.1.27 from Arabidopsis thaliana, EC 3.1.3.1 from calf intestine and EC 2.4.2.1 from Escherichia coli); Arabidopsis thaliana [Takei 2003]

Names used:
- adenosine phosphate isopentenyltransferase; Oryza sativa [Sakamoto 2006]
- adenosine phosphate-isopentenyltransferase; Arabidopsis thaliana [Galichet 2008]
- adenosine phosphate_isopentenyltransferase; Agrobacterium tumefaciens [Sakakibara 2005]
- adenylate dimethylallyltransferase; Nostoc sp. [Frebortova 2015]
- adenylate IPT; Nostoc sp. [Frebortova 2015]
- adenylate isopentenyl transferase; Nostoc sp. [Frebortova 2015]
- adenylate isopentenyltransferase; Morus alba, Humulus lupulus, Bambusa oldhamii [Abe 2007, Chu 2010a, Yeh 2011, Chu 2010b]
- adenylate-type isopentenyl transferase; Nostoc sp. [Frebortova 2015]
- AIPT; Humulus lupulus, Morus alba [Sakano 2004, Abe 2007, Chu 2010a, Chu 2010b]
- AIPT1; Bambusa oldhamii [Yeh 2011]
- AtIPT; Arabidopsis thaliana [Galichet 2008]
- AtIPT1; Arabidopsis thaliana [Kakimoto 2001, Miyawaki 2004]
- AtIPT3; Arabidopsis thaliana [Miyawaki 2004, Galichet 2008]
- AtIPT4; Arabidopsis thaliana [Takei 2001b, Kakimoto 2001, Miyawaki 2004]
- AtIPT5; Arabidopsis thaliana [Miyawaki 2004]
- AtIPT7; Arabidopsis thaliana [Takei 2003, Miyawaki 2004]
- AtITP1; Arabidopsis thaliana [Sakakibara 2005]
- ATP/ADP isopentenyltransferase; Arabidopsis thaliana [Miyawaki 2004]
- DMAPP:AMP isopentenyltransferase; Dictyostelium discoideum, Agrobacterium tumefaciens [Kakimoto 2003]
- DMAPP:ATP/ADP isppentenyltransferase; Arabidopsis thaliana [Kakimoto 2001]
- HlAIPT (adenylate isopentenyltransferase-ATP complex from Humulus lupulus); Humulus lupulus [Chu 2010a]
- IPT; Citrus sinensis, Citrus sinensis x Citrus trifoliata, Oryza sativa, Manihot esculenta, Arachis hypogaea [Ballester 2007, Wagiran 2010, Zhang 2010, Qin 2011]
- IPT1; Nostoc sp. [Frebortova 2015]
- IPT2; Populus x canadensis [Jaworek 2019]
- IPT3; Populus x canadensis [Jaworek 2019]
- IPT5a; Populus x canadensis [Jaworek 2019]
- IPT5b; Populus x canadensis [Jaworek 2019]
- IPT6a; Populus x canadensis [Jaworek 2019]
- IPT6b; Populus x canadensis [Jaworek 2019]
- IPT9; Populus x canadensis [Jaworek 2019]
- isopentenyl transferase; Agrobacterium tumefaciens, Citrus sinensis, Citrus sinensis x Citrus trifoliata, Nostoc sp. [He 2005, Ballester 2007, Frebortova 2015]
- isopentenyltransferase; Agrobacterium tumefaciens, Glycine max, Oryza sativa, Bambusa oldhamii, Arachis hypogaea [Zhang 2006, Ye 2006, Wagiran 2010, Yeh 2011, Qin 2011]
- NoIPT1; Nostoc sp. [Frebortova 2015]
- OSIPT1; Oryza sativa [Sakamoto 2006]
- OSIPT3; Oryza sativa [Sakamoto 2006]
- SAG12-IPT; Manihot esculenta [Zhang 2010]
- Tmr; Agrobacterium tumefaciens [Sakakibara 2005]
- Tzs; Agrobacterium tumefaciens [Sugawara 2008]

References:
[Chen 1979] Chen, C.; Melitz, D.K. Cytokinin biosynthesis in a cell-free system from cytokinin-autotrophic tobacco tissue cultures (1979), FEBS Lett., 107, 15-20.
[Hommes 1985] Hommes, B.G.; Akiyosh, D.E.; Morris, R.O. Assay and partial purification of the cytokinin biosynthetic enzyme dimethylallylpyrophosphate:5'-AMP transferase (1985), Methods Enzymol., 110, 340-347.
[Blackwell 1993] Blackwell, J.R.; Horgan, R. Cloned Agrobacterium tumefaciens ipt1 gene product, DMAPP:AMP isopentenyl transferase (1993), Phytochemistry, 34, 1477-1481.
[Takei 2001a] Takei, K.; Sakakibara, H.; Sugiyama, T. Identification of genes encoding adenylate isopentenyltransferase, a cytokinin biosynthesis enzyme, in Arabidopsis thaliana (2001), J. Biol. Chem., 276, 26405-26410.
[Takei 2001b] Takei, K.; Sakakibara, H.; Sugiyama, T. Identification of genes encoding adenylate isopentenyltransferase, a cytokinin biosynthesis enzyme, in Arabidopsis thaliana (2001), J. Biol. Chem., 276, 2405-26410.
[Kakimoto 2003] Kakimoto, T. Biosynthesis of cytokinins (2003), J. Plant Res., 116, 233-239.
[Takei 2003] Takei, K.; Dekishima, Y.; Eguchi, T.; Yamaya, T.; Sakakibara, H. A new method for enzymatic preparation of isopentenyladenine-type and trans-zeatin-type cytokinins with radioisotope-labeling (2003), J. Plant Res., 116, 259-263.
[Sakano 2004] Sakano, Y.; Okada, Y.; Matsunaga, A.; Suwama, T.; Kaneko, T.; Ito, K.; Noguchi, H.; Abe, I. Molecular cloning, expression, and characterization of adenylate isopentenyltransferase from hop (Humulus lupulus L.) (2004), Phytochemistry, 65, 2439-2446.
[Kakimoto 2001] Kakimoto, T. Identification of plant cytokinin biosynthetic enzymes as dimethylallyl diphosphate:ATP/ADP isopentenyltransferases (2001), Plant Cell Physiol., 42, 677-685.
[Miyawaki 2004] Miyawaki, K.; Matsumoto-Kitano, M.; Kakimoto, T. Expression of cytokinin biosynthetic isopentenyltransferase genes in Arabidopsis: tissue specificity and regulation by auxin, cytokinin, and nitrate (2004), Plant J., 37, 128-138.
[Sakakibara 2005] Sakakibara, H.; Kasahara, H.; Ueda, N.; Kojima, M.; Takei, K.; Hishiyama, S.; Asami, T.; Okada, K.; Kamiya, Y.; Yamaya, T.; Yamaguchi, S. Agrobacterium tumefaciens increases cytokinin production in plastids by modifying the biosynthetic pathway in the host plant (2005), Proc. Natl. Acad. Sci. USA, 102, 9972-9977.
[Abe 2007] Abe, I.; Tanaka, H.; Abe, T.; Noguchi, H. Enzymatic formation of unnatural cytokinin analogs by adenylate isopentenyltransferase from mulberry (2007), Biochem. Biophys. Res. Commun., 355, 795-800.
[He 2005] He, S.S.; Hoelscher, A.; Liu, J.; ONeill, D.; Layton, J.; McCarroll, R.; Dotson, S. Cell cycle specific isopentenyl transferase expression led to coordinated enhancement of cell division, cell growth and plant development in transgenic Arabidopsis (2005), Plant Biotechnol., 22, 261-270.
[Ballester 2007] Ballester, A.; Cervera, M.; Pena, L. Efficient production of transgenic citrus plants using isopentenyl transferase positive selection and removal of the marker gene by site-specific recombination (2007), Plant Cell Rep., 26, 39-45.
[Zhang 2006] Zhang, J.; Wrage, E.L.; Vankova, R.; Malbeck, J.; Neff, M.M. Over-expression of SOB5 suggests the involvement of a novel plant protein in cytokinin-mediated development (2006), Plant J., 46, 834-848.
[Sakamoto 2006] Sakamoto, T.; Sakakibara, H.; Kojima, M.; Yamamoto, Y.; Nagasaki, H.; Inukai, Y.; Sato, Y.; Matsuoka, M. Ectopic expression of KNOTTED1-like homeobox protein induces expression of cytokinin biosynthesis genes in rice (2006), Plant Physiol., 142, 54-62.
[Ye 2006] Ye, C.; Wu, S.; Kong, F.; Zhou, C.; Yang, Q.; Sun, Y.; Wang, B. Identification and characterization of an isopentenyltransferase (IPT) gene in soybean (Glycine max L.) (2006), Plant Sci., 170, 542-550.
[Ma 2008] Ma, Q.; Wang, X.; Wang, Z. Expression of isopentenyl transferase gene controlled by seed-specific lectin promoter in transgenic tobacco influences seed development (2008), J. Plant Growth Regul., 27, 68-76.
[Brugiere 2008] Brugiere, N.; Humbert, S.; Rizzo, N.; Bohn, J.; Habben, J.E. A member of the maize isopentenyl transferase gene family, Zea mays isopentenyl transferase 2 (ZmIPT2), encodes a cytokinin biosynthetic enzyme expressed during kernel development. Cytokinin biosynthesis in maize (2008), Plant Mol. Biol., 67, 215-229.
[Sugawara 2008] Sugawara, H.; Ueda, N.; Kojima, M.; Makita, N.; Yamaya, T.; Sakakibara, H. Structural insight into the reaction mechanism and evolution of cytokinin biosynthesis (2008), Proc. Natl. Acad. Sci. USA, 105, 2734-2739.
[Chu 2010a] Chu, H.M.; Ko, T.P.; Wang, A.H. Crystal structure and substrate specificity of plant adenylate isopentenyltransferase from Humulus lupulus: distinctive binding affinity for purine and pyrimidine nucleotides (2010), Nucleic Acids Res., 38, 1738-1748.
[Galichet 2008] Galichet, A.; Hoyerova, K.; Kaminek, M.; Gruissem, W. Farnesylation directs AtIPT3 subcellular localization and modulates cytokinin biosynthesis in Arabidopsis (2008), Plant Physiol., 146, 1155-1164.
[Wagiran 2010] Wagiran, A.; Ismail, I.; Zain, C.; Abdullah, R. Agrobacterium tumefaciens-mediated transformation of the isopentenyltransferase gene in japonica rice suspension cell culture (2010), Aust. J. Crop Sci., 4, 421-429.
[Yeh 2011] Yeh, C.; Hsieh, L.; Yang, C.; Lee, P. Molecular characterization of isopentenyltransferase (BoAIPT1) from Bambusa oldhamii expressed in Escherichia coli (2011), Bot. Stud., 52, 249-256.
[Chu 2010b] Chu, H.M.; Chen, F.Y.; Ko, T.P.; Wang, A.H. Binding and catalysis of Humulus lupulus adenylate isopentenyltransferase for the synthesis of isopentenylated diadenosine polyphosphates (2010), FEBS Lett., 584, 4083-4088.
[Zhang 2010] Zhang, P.; Wang, W.Q.; Zhang, G.L.; Kaminek, M.; Dobrev, P.; Xu, J.; Gruissem, W. Senescence-inducible expression of isopentenyl transferase extends leaf life, increases drought stress resistance and alters cytokinin metabolism in cassava (2010), J. Integr. Plant Biol., 52, 653-669.
[Qin 2011] Qin, H.; Gu, Q.; Zhang, J.; Sun, L.; Kuppu, S.; Zhang, Y.; Burow, M.; Payton, P.; Blumwald, E.; Zhang, H. Regulated expression of an isopentenyltransferase gene (IPT) in peanut significantly improves drought tolerance and increases yield under field conditions (2011), Plant Cell Physiol., 52, 1904-1914.
[Frebortova 2015] Frebortova, J.; Greplova, M.; Seidl, M.F.; Heyl, A.; Frebort, I. Biochemical characterization of putative adenylate dimethylallyltransferase and cytokinin dehydrogenase from Nostoc sp. PCC 7120 (2015), PLoS ONE, 10, e0138468.
[Jaworek 2019] Jaworek, P.; Kopecny, D.; Zalabak, D.; Sebela, M.; Kouril, S.; Hluska, T.; Koncitikova, R.; Podlesakova, K.; Tarkowski, P. Occurrence and biosynthesis of cytokinins in poplar (2019), Planta, 250, 229-244 .